SRP54
Organism: Homo sapiens
Identifier: P61011
Protein name: Signal recognition particle subunit SRP54

Regulation collected from pathway and interaction resources:
1. SRP19 (Signal recognition particle 19 kDa protein) activates SRP54 [HINT, HPRD, SIGNOR, SPIKE, Wang; PMID 12244299, 34020957, 35201867, 35271311, 30649418, 16189514]
2. SRPRA (Signal recognition particle receptor subunit alpha) activates SRP54 [HINT, Wang; PMID 27241309, 33053321, 34020957]
3. SRP72 (Signal recognition particle subunit SRP72) activates SRP54 [HINT, Wang; PMID 33961781, 35271311]
4. Signalling regulators without a cited paper, each activates SRP54: SRPRB [Wang]
5. AR (Androgen receptor) regulates transcription of SRP54 [HTRIdb; PMID 20610535]
6. 7SL acts on SRP54 [LncRNADisease; PMID 1702385]
7. Binding partners, no direction known: NACA [HINT, SPIKE; PMID 35201867, 16239928]; NACA [HINT, SPIKE; PMID 35201867, 16239928]; SRP54 [HINT, HPRD, Lit-BM-17; PMID 10497032, 33053321]

Intercellular roles and location: intracellular